SDR42E1
Organism: Homo sapiens
Identifier: Q8WUS8
Protein name: Short-chain dehydrogenase/reductase family 42E member 1

Regulation collected from pathway and interaction resources:
MYCN (N-myc proto-oncogene protein) induces transcription of SDR42E1 [HTRI, HTRIdb, DoRothEA confidence D; PMID 16093321]

Intercellular roles and location: intracellular, transmembrane, transmembrane predicted